Pathway figure: The small nuclear ribonucleoprotein biogenesis pathway
Paper: Chaperoning ribonucleoprotein biogenesis in health and disease. Livio Pellizzoni. EMBO Rep. 2007 Apr;8(4):340-345. PMC1852756, F2
Candidate Homo sapiens genes, from OCR of the figure and alias matching: GEM, RAN, PHAX, XPO1, PRMT5, TGS1

Caption: The small nuclear ribonucleoprotein biogenesis pathway. RNA polymerase II transcribes snRNAs as precursors containing an m7G cap and short 3′-end extensions in the nucleus. The cap-binding complex (CBC) binds nascent snRNAs and mediates the recruitment of the phosphorylated adaptor for RNA export (PHAX), exportin 1 (Xpo1) and ras-related nuclear protein GTP (RanGTP) for nuclear export. In the cytoplasm, the seven Sm proteins bind first to the chloride conductance regulatory protein (pICln) and the protein arginine methyltransferase 5 (PRMT5) complex—which symmetrically dimethylates SmB, SmD1 and SmD3—and then to the survival motor neuron (SMN) complex. The SMN complex bound to the Sm proteins interacts with snRNAs and mediates Sm core assembly. Hypermethylation of the 5′ cap of snRNAs by trimethylguanosine synthase 1 (TGS1) occurs after Sm core formation; both the SMN complex and snurportin, which associates with the 5′ cap of snRNAs, then bind to importin-β and mediate snRNP nuclear import. The SMN complex and snRNPs transiently localize to Cajal bodies, in which snRNPs undergo further maturation steps including methylation and pseudo-uridylation by small Cajal body-specific ribonucleoproteins (scaRNPs), before functioning in pre-messenger RNA splicing. Depending on the cell type and developmental stage, the SMN complex also localizes to Gems. snRNP, small nuclear ribonucleoprotein.
